Organism: Homo sapiens
Source: TRRUST v2
Content: regulatory links found by sentence-based text mining and checked by hand

Targets, direction not stated (1):
- TBP (TATA-box binding protein): PMID 12818428

Transcription factor: GTF2A1 (general transcription factor IIA subunit 1)
